Cyp2j6 (MGI:MGI:1270148)
GO-CAM causal activity model. Organism: Mus musculus.

Annotated activities:
- Cyp2j6 has arachidonate epoxygenase activity [PMID 15256482]
Other statements:
- Cyp2j6 (located in endoplasmic reticulum (part of artery smooth muscle)) [PMID 19801493]
- Cyp2j6 (located in endoplasmic reticulum (part of blood vessel endothelial cell)) [PMID 19801493]